The Pore-Forming β-Defensin (β-Defensin) Family (TC 1.C.85)
===========================================================

Transporter Classification Database family. Class 1: Channels/Pores; subclass 1.C: Pore-Forming Toxins (Proteins and Peptides). Superfamily: Defensin Superfamily.

β-defensins are small antimicrobial polypeptides that are mainly expressed by epithelial cells and play an important role in the antimicrobial innate immune response. In addition to the direct microbicidal effects of these polypeptides, certain members of the β-defensin superfamily have the capacity to promote local innate inflammatory and systemic adaptive immune responses by interacting with the CC-chemokine receptor CCR6. Rohrl et al. (Rohrl et al. 2008) have identified mouse β-defensin 14 (mBD14, Defb14) as an orthologue of human β-defensin 3 (hBD3 or DEFB103). Based on primary structural analysis, mBD14 demonstrates greater (68%) homology to its human orthologue, containing three conserved cysteine linkages, characteristic of the β-defensin super family. mBD14 is expressed in a wide variety of tissues including spleen, colon, and tissues of the upper and lower respiratory tract. Rohrl et al. (Rohrl et al. 2008) also detected mBD14 expression in immature CD11c+ bone marrow-derived dendritic cells. The expression of mBD14 could be induced by Toll-like receptor agonists such as lipopolysaccharide and poly(I:C) and by pro-inflammatory stimuli e.g. tumor necrosis factor and interferon-gamma. Furthermore, expression of mBD14 seemed to be regulated by activation of the intracellular pattern recognition receptor NOD2/CARD15 as revealed by reporter gene analysis. Both hBD3 and mBD14 were chemotactic for freshly isolated mouse resident peritoneal cells. Thus, based on structural and functional similarities, mBD14 appears to be an orthologue of hBD3 (Rohrl et al., 2008).

β-defensins are important in mammalian immunity, displaying both antimicrobial and chemoattractant activities. These glycopeptides are mainly expressed in epithelial cells and have been shown to form pores in biological membranes (Zanich et al, 2003). Their 3-D structures are known (2NLS_A; Hover et al, 2000, Hover et al, 2001). Three canonical disulfide intramolecular bonds are believed to be dispensable for antimicrobial activity but essential for chemoattractant ability. However, HBD3 (human beta-defensin 3) alkylated with iodoactemide and devoid of any disulfide bonds is still a potent chemoattractant (Taylor et al., 2008). Furthermore, when the canonical six cysteine residues are replaced with alanine, the peptide is no longer active as a chemoattractant. The chemoattractant activities of HBD3 are restored by introduction of a single cysteine in the fifth position (Cys V) of the beta-defensin six cysteine motif. In contrast, a peptide with a single cysteine at the first position is inactive.

A range of overlapping linear fragments do not act as chemoattractants, suggesting that the chemotactic activity of this peptide is not dependent solely on an epitope surrounding Cys V. Full-length peptides either with alkylated cysteine residues or with cysteine residues replaced with alanine are still strongly antimicrobial. Defb14 peptide fragments were also tested for antimicrobial activity, and peptides derived from the N-terminal region display potent antimicrobial activity. Thus, the chemoattractant and antimicrobial activities of beta-defensins can be separated (Taylor et al., 2008), and both of these functions are independent of intramolecular disulfide bonds. These findings are important for further understanding of the mechanism of action of defensins and for therapeutic design.

Shafee et al. 2016 have suggested that defensins and small defensin-like proteins fall into two superfamilies, which they call the cis-defensins (broadly distributed in living organisms) and the trans-defensins (narrowly distrubuted). They suggest that these two groups of proteins converged to show similar sequences, secondary and tertiary structures, and disulfide connectivities, with overlapping organismal sources and functions, in spite of their independent origins. The functions of these short proteins vary tremendously including pore formation, bacterial and fungal toxicity, lipid targeting, toxic receptor and channel interactions, fertilization, protease inhibiton and stress adaptation. However, as noted by the authors, alternative pathways involving divergent evolution from a common evolutionary source could have also occurred although they consider this possibility less likely (Shafee et al. 2017).

The generalized transport reaction catalyzed by β-defensin is:

small molecules (in) small molecules (out)